MAPK10 (mitogen-activated protein kinase 10)
Homo sapiens, CollecTRI2

Regulator class: candidate transcription cofactor
Content: signed links from curated resources and from text mining of abstracts (ExTRI2); counts in brackets are statements of an increase or a decrease

Activated targets (21):
- ADAM17 (ADAM metallopeptidase domain 17): ExTRI2; PMID 20421303
- APP (amyloid beta precursor protein): ExTRI2 (2 up, 0 down); PMID 22958823, 26793112, 11146006
- BCL2L11 (BCL2 like 11): ExTRI2 (2 up, 0 down); PMID 14657393, 17063149
- CCN2 (cellular communication network factor 2): ExTRI2; PMID 25847782
- CCND1 (cyclin D1): ExTRI2; PMID 32189007
- CCND2 (cyclin D2): ExTRI2; PMID 32189007
- CD44 (CD44 molecule (IN blood group)): ExTRI2; PMID 22372722
- CXCL3 (C-X-C motif chemokine ligand 3): ExTRI2; PMID 16942465
- CXCL8 (C-X-C motif chemokine ligand 8): ExTRI2; PMID 21458669
- FASLG (Fas ligand): ExTRI2 (3 up, 0 down); PMID 18172894, 27606894
- JUN (Jun proto-oncogene, AP-1 transcription factor subunit): ExTRI2 (8 up, 0 down); PMID 12424734, 11461965, 14704277, 21320173
- MADD (MAP kinase activating death domain): ExTRI2; PMID 9482930
- MAP2K4 (mitogen-activated protein kinase kinase 4): ExTRI2; PMID 17063149
- MAP2K7 (mitogen-activated protein kinase kinase 7): ExTRI2; PMID 17063149
- MAPK8 (mitogen-activated protein kinase 8): ExTRI2 (2 up, 0 down); PMID 14657393, 35541669, 12764057
- MAPT (microtubule associated protein tau): ExTRI2; PMID 37236204
- NFE2L2 (NFE2 like bZIP transcription factor 2): ExTRI2; PMID 35082522
- NOS2 (nitric oxide synthase 2): ExTRI2; PMID 10593906
- PMAIP1 (phorbol-12-myristate-13-acetate-induced protein 1): ExTRI2; PMID 30662837
- PTGS2 (prostaglandin-endoperoxide synthase 2): ExTRI2 (3 up, 0 down); PMID 9786861, 10930430, 14704277
- WNT7A (Wnt family member 7A): ExTRI2; PMID 21941371

Repressed targets (22):
- POU4F2 (POU class 4 homeobox 2): ExTRI2; PMID 22353563
- TGFB3 (transforming growth factor beta 3): ExTRI2; PMID 31530804
- PDGFB (platelet derived growth factor subunit B): ExTRI2; PMID 31530804
- GRIA1 (glutamate ionotropic receptor AMPA type subunit 1): ExTRI2; PMID 23838184
- VEGFA (vascular endothelial growth factor A): ExTRI2; PMID 31530804
- PGF (placental growth factor): ExTRI2; PMID 31530804
- HBEGF (heparin binding EGF like growth factor): ExTRI2; PMID 31530804
- ICAM1 (intercellular adhesion molecule 1): ExTRI2; PMID 34408980
- CASP3 (caspase 3): ExTRI2 (1 up, 1 down); PMID 17686459, 18172894
- BBC3 (BCL2 binding component 3): ExTRI2 (1 up, 1 down); PMID 17063149, 24475223
- PIK3CB (phosphatidylinositol-4,5-bisphosphate 3-kinase catalytic subunit beta): ExTRI2; PMID 21255018
- SLC18A2 (solute carrier family 18 member A2): ExTRI2; PMID 25496994
- FOXO3 (forkhead box O3): ExTRI2; PMID 17063149
- AKT1 (AKT serine/threonine kinase 1): ExTRI2; PMID 17063149
- SPAG9 (sperm associated antigen 9): ExTRI2; PMID 16356479
- BCL2 (BCL2 apoptosis regulator): ExTRI2; PMID 19373993
- CREB1 (cAMP responsive element binding protein 1): ExTRI2 (0 up, 2 down); PMID 31530804
- AGRP (agouti related neuropeptide): ExTRI2; PMID 26910012, 33200240
- EGR1 (early growth response 1): ExTRI2 (0 up, 2 down); PMID 31530804
- HRK (harakiri, BCL2 interacting protein): ExTRI2; PMID 24475223
- NUP62 (nucleoporin 62): ExTRI2; PMID 25044439
- MCL1 (MCL1 apoptosis regulator, BCL2 family member): ExTRI2; PMID 17670986

Targets with no sign in the literature, given a positive sign by the database's default rules (14):
- REXO2 (RNA exonuclease 2): ExTRI2; PMID 21320173
- CD3G (CD3 gamma subunit of T-cell receptor complex): ExTRI2; PMID 34408980
- MKKS (MKKS centrosomal shuttling protein): ExTRI2; PMID 19289169
- EZH2 (enhancer of zeste 2 polycomb repressive complex 2 subunit): ExTRI2; PMID 32884286
- STMN2 (stathmin 2): ExTRI2; PMID 11718727
- TP53 (tumor protein p53): ExTRI2; PMID 9393873
- BCL2L1 (BCL2 like 1): ExTRI2; PMID 36792025
- MAPK8IP3 (mitogen-activated protein kinase 8 interacting protein 3): ExTRI2; PMID 16249883
- LCK (LCK proto-oncogene, Src family tyrosine kinase): ExTRI2; PMID 34408980
- VAV1 (vav guanine nucleotide exchange factor 1): ExTRI2; PMID 34408980
- MEF2C (myocyte enhancer factor 2C): ExTRI2; PMID 21320173
- SYK (spleen associated tyrosine kinase): ExTRI2; PMID 34408980
- CBL (Cbl proto-oncogene): ExTRI2; PMID 34408980
- PTPN13 (protein tyrosine phosphatase non-receptor type 13): ExTRI2; PMID 12436199
